Organism: Homo sapiens

Steps:

Step 1: Defective D-loop formation mediated by PALB2, BRCA2 and RAD51 due to loss-of-function of PALB2 in BRCA1 binding
The coiled-coil domain at the N-terminus of PALB2 represents a hotspot for mutations in PALB2. Several PALB2 missense mutants have been characterized either in targeted studies (Sy et al. 2009, Foo et al. 2017, Song et al. 2018) or as part of high throughput approaches to characterize clinical variants of uncertain significance (reviewed in Boonen et al. 2020).
The following PALB2 missense mutants have been shown to be at least partially defective in their ability to bind to BRCA1 (some of these mutants were also shown to be defective in their ability to homodimerize and to promote homologous recombination repair (HRR); in addition, some have been shown to confer sensitivity to DNA damaging agents or to PARP inhibitors):
PALB2 L21A (originally studied as a synthetic mutant with an amino acid substitution at one of the coiled-coil domain residues of PALB2 that are critical for BRCA1 binding and homodimerization (Sy et al. 2009, Song et al. 2018); this mutant has also been reported clinically, in Clingen Allele Registry (Pawliczek et al. 2018), as a consequence of an in-frame indel in PALB2)
PALB2 L24S (Boonen et al. 2019; Wiltshire et al. 2020; also shown to be defective in HRR (Boonen et al. 2019, Wiltshire et al. 2020), confer sensitivity to cisplatin (Wiltshire et al. 2020) and PARP inhibitor olaparib (Wiltshire et al. 2020))
PALB2 Y28C (partially impaired in BRCA1 binding, Foo et al. 2017; significantly impaired BRCA1 binding, Rodrigue et al. 2019; does not disrupt PALB2 self-interaction (Foo et al. 2017); not significantly defective in HRR and does not confer sensitivity to DNA damaging agents and PARP inhibitors (Foo et al. 2017); partially defective in HRR (Rodrigue et al. 2019, Wiltshire et al. 2020) and significantly sensitive to cisplatin and PARP inhibition (Boonen et al. 2019))
PALB2 L35P (Foo et al. 2017, Rodrigue et al. 2019, Boonen et al. 2019, Wiltshire et al. 2020; does not disrupt PALB2 self-interaction (Foo et al. 2017); also shown to be defective in HRR (Foo et al. 2017, Rodrigue et al. 2019, Boonen et al. 2019, Wiltshire et al. 2020), confer sensitivity to platinum salts (Foo et al. 2017, Boonen et al. 2019, Wiltshire et al. 2020), and confer sensitivity to PARP inhibitors (Foo et al. 2017, Boonen et al. 2019, Wiltshire et al. 2020))
PALB2 R37H (not significantly affected in BRCA1 binding, Foo et al. 2017; partially impaired in BRCA1 binding, Boonen et al. 2019; partially defective in HRR (Foo et al. 2017, Rodrigue et al. 2019, Boonen et al. 2019, Wiltshire et al. 2020))
Interestingly, some of the PALB2 variants that show a defective interaction with BRCA1, such as PALB2 L24S, PALB2 Y28C, and PALB2 L35P, seem to have slightly elevated protein levels (Foo et al. 2017, Boonen et al. 2019, Wiltshire et al. 2020).
Synthetic PALB2 mutants generated by directed mutagenesis, PALB2 L21P (Zhang et al. 2009), PALB2 L24P (Zhang et al. 2009), PALB2 Y28A (Sy et al. 2009) and PALB2 L35A (Sy et al. 2009) are also unable to bind BRCA1 and show impaired homologous recombination function.
The following PALB2 mutants, reported in cancer and predicted to be pathogenic, have not been functionally studied and are annotated as candidate loss-of-function mutants for BRCA1 binding based on their sequence similarity with functionally studied PALB2 mutants:
PALB2 L21F (similar to PALB2 L21A)
PALB2 L35F (similar to the synthetic mutant PALB2 L35A, described by Sy et al. 2009 and to the functionally characterized cancer-associated mutant PALB2 L35P)
PALB2 R37C (similar to PALB2 R37H)
PALB2 E12* (truncation mutants that lacks the coiled coil domain involved in BRCA1 binding, which maps to residues 9-42, as described by Sy et al. 2009; this truncation mutant may be a null mutant as the protein is predicted to have only the first 11 amino acids).
A comprehensive list of variants in the PALB2 gene is provided at the Leiden Open Variation Database (LOVD) (https://databases.lovd.nl/shared/genes/PALB2) (Fokkema et al. 2011).
Failed reaction: it does not take place, and no products form. Normal inputs: 3' overhanging ssDNA-DSBs:p-MRN:p-S1981,Ac-K3016-ATM:KAT5:BRCA1-C complex:EXO1,DNA2:BLM,WRN:p-S990,Ac-K1249-BRIP1:p-T309-RAD51:p-T3387-BRCA2:SEM1:BCDX2 complex [nucleoplasm] + RAD51AP1 [nucleoplasm] + PALB2 mutants (BRCA1 binding) [nucleoplasm] + Sister Chromatid [chromosome]
Where:
  3' overhanging ssDNA-DSBs:p-MRN:p-S1981,Ac-K3016-ATM:KAT5:BRCA1-C complex:EXO1,DNA2:BLM,WRN:p-S990,Ac-K1249-BRIP1:p-T309-RAD51:p-T3387-BRCA2:SEM1:BCDX2 complex = complex of 3' overhanging ssDNA-DSBs:p-MRN:p-S1981,Ac-K3016-ATM:KAT5:BRCA1-C complex:EXO1,DNA2:BLM,WRN:p-S990,Ac-K1249-BRIP1:p-T309-RAD51:p-T3387-BRCA2:SEM1, BCDX2 complex
  3' overhanging ssDNA-DSBs:p-MRN:p-S1981,Ac-K3016-ATM:KAT5:BRCA1-C complex:EXO1,DNA2:BLM,WRN:p-S990,Ac-K1249-BRIP1:p-T309-RAD51:p-T3387-BRCA2:SEM1 = complex of p-S990,Ac-K1249-BRIP1, BRCA1-C complex, 3' overhanging ssDNA-DSBs:p-MRN:p-S1981,Ac-K3016-ATM:KAT5, EXO1,DNA2:BLM,WRN, SEM1:p-T3387-BRCA2:p-T309-RAD51 complex
  p-S990,Ac-K1249-BRIP1: with O-phospho-L-serine at 990, N6-acetyl-L-lysine at 1249
  BRCA1-C complex = complex of p-5S-BRCA1:p-2T-BARD1, p-S327,T847,T859-RBBP8 homotetramer
  p-5S-BRCA1:p-2T-BARD1 = any of p-S988,S1387,S1423,S1457,S1524-BRCA1:p-T714,T734-BARD1, K6PolyUb,p-5S-BRCA1:K6PolyUb,p-2T-BARD1
  p-S988,S1387,S1423,S1457,S1524-BRCA1:p-T714,T734-BARD1 = complex of p-T714,T734-BARD1, p-5S-BRCA1
  p-T714,T734-BARD1: with O-phospho-L-threonine at 714, O-phospho-L-threonine at 734
  p-5S-BRCA1: with O-phospho-L-serine at 988, O-phospho-L-serine at 1387, O-phospho-L-serine at 1423, O-phospho-L-serine at 1457, O-phospho-L-serine at 1524
  K6PolyUb,p-5S-BRCA1:K6PolyUb,p-2T-BARD1 = complex of K6PolyUb,p-T714,T734-BARD1, K6PolyUb,p-5S-BRCA1
  K6PolyUb,p-T714,T734-BARD1: with ubiquitinylated lysine, O-phospho-L-threonine at 714, O-phospho-L-threonine at 734
  K6PolyUb,p-5S-BRCA1: with O-phospho-L-serine at 988, O-phospho-L-serine at 1387, O-phospho-L-serine at 1423, O-phospho-L-serine at 1457, O-phospho-L-serine at 1524, ubiquitinylated lysine
  p-S327,T847,T859-RBBP8 homotetramer = complex of 4 p-S327,T847,T859-RBBP8
  p-S327,T847,T859-RBBP8: with O-phospho-L-serine at 327, O-phospho-L-threonine at 847, O-phospho-L-threonine at 859
  3' overhanging ssDNA-DSBs:p-MRN:p-S1981,Ac-K3016-ATM:KAT5 = complex of KAT5, 3' overhanging ssDNA-DSBs:p-MRN, p-S1981,Ac-K3016-ATM
  3' overhanging ssDNA-DSBs:p-MRN = complex of 3' overhanging DNA at resected DSB ends, p-MRN
  p-MRN = complex of MRE11A, p-S343-NBN, RAD50
  p-S343-NBN: with O-phospho-L-serine at 343
  p-S1981,Ac-K3016-ATM: with O-phospho-L-serine at 1981, N6-acetyl-L-lysine at 3016
  EXO1,DNA2:BLM,WRN = any of DNA2:BLM:TOP3A:RMI1:RMI2, EXO1:BLM,WRN, DNA2:WRN
  DNA2:BLM:TOP3A:RMI1:RMI2 = complex of dna2 endonuclease, BTRR complex
  BTRR complex = complex of BLM, RMI2, TOP3A, RMI1
  EXO1:BLM,WRN = complex of BLM,WRN, EXO1
  BLM,WRN = any of BLM, WRN
  DNA2:WRN = complex of dna2 endonuclease, WRN
  SEM1:p-T3387-BRCA2:p-T309-RAD51 complex = complex of p-T3387-BRCA2:SEM1, 6 p-T309-RAD51
  p-T3387-BRCA2:SEM1 = complex of p-T3387-BRCA2, SEM1
  p-T3387-BRCA2: with O-phospho-L-threonine at 3387
  p-T309-RAD51: with O-phospho-L-threonine at 309
  BCDX2 complex = complex of RAD51D, XRCC2, RAD51C, RAD51B
  PALB2 mutants (BRCA1 binding) = any of PALB2 L21A, PALB2 L24S, PALB2 Y28C, PALB2 L35P, PALB2 R37H, PALB2 E12*, PALB2 L21F, PALB2 L35F, PALB2 R37C
References, PMID: 21520333, 19584259, 30311374, 30289697, 28319063, 31757951, 33195396, 31636395, 19369211, 31586400

Participating genes (25): ATM, BARD1, BLM, BRCA1, BRCA2, BRIP1, DNA2, EXO1, KAT5, MRE11, NBN, PALB2, RAD50, RAD51, RAD51AP1, RAD51B, RAD51C, RAD51D, RBBP8, RMI1, RMI2, SEM1, TOP3A, WRN, XRCC2

These steps make up the pathway: Defective HDR through Homologous Recombination Repair (HRR) due to PALB2 loss of BRCA1 binding function
Reactome R-HSA-9704331

Parent pathway: Defective homologous recombination repair (HRR) due to PALB2 loss of function

Mutations in the N-terminal coiled-coil domain of PALB2 (amino acids 9-44), involved in self-interaction and BRCA1 binding, impair the interaction of PALB2 with BRCA1 (Sy et al. 2009, Foo et al. 2017, Boonen et al. 2020). Phosphorylation of PALB2 by ATR on serine residue S59 promotes BRCA1-PALB2 interaction and the localization of PALB2 to DNA damage sites (Buisson et al. 2017). Mutations in the coiled-coil domain can also affect PALB2 self-interaction, recruitment to double-strand break sites, homologous recombination repair, and RAD51 foci formation (Buisson and Masson 2012). PALB2 missense mutants that do not bind to BRCA1 can still be recruited to DNA double-strand break repair (DSBR) sites, probably through interaction with other proteins involved in DSBR, but they are unable to restore efficient gene conversion in PALB2-deficient cells and they render cells hypersensitive to the DNA damaging agent mitomycin C (Sy et al. 2009). Some variants in this region are also sensitive to PARP inhibitors (Foo et al. 2017).
References, PMID: 28319063, 33195396, 28089683, 22941656, 19369211